# C1b-C1c:*-C1b:C5a+O1a-C5a+O1a
KEGG reaction class RC00422 (atom-type changes at the reaction centre, the different atoms and the matched atoms)

## Substrate-product pairs
* Glycerone phosphate / Erythrulose 1-phosphate
* D-Ribulose 5-phosphate / D-arabino-Hex-3-ulose 6-phosphate

## Reactions
* Erythrulose 1-phosphate <=> Glycerone phosphate + Formaldehyde (R01014)
* D-Ribulose 5-phosphate + Formaldehyde <=> D-arabino-Hex-3-ulose 6-phosphate (R05338)

## Pathways
* Pentose phosphate pathway (rn00030)
* Methane metabolism (rn00680)
* Metabolic pathways (rn01100)
* Microbial metabolism in diverse environments (rn01120)
* Carbon metabolism (rn01200)
* Biosynthesis of amino acids (rn01230)

## Orthologs
* 3-hexulose-6-phosphate synthase [EC:4.1.2.43] (K08093)
* bifunctional enzyme Fae/Hps [EC:4.2.1.147 4.1.2.43] (K13812)
* 3-hexulose-6-phosphate synthase / 6-phospho-3-hexuloisomerase [EC:4.1.2.43 5.3.1.27] (K13831)
